navitoclax
organism not stated, Comparative Toxicogenomics Database, MeSH C528561

Navitoclax binds to protein:
- BCL2, BCL2L1, BCL2L2 (PMID 23353698)

Navitoclax results in decreased activity of protein:
- BCL2 (PMID 26954606)
